Organism: Shewanella piezotolerans (strain WP3 / JCM 13877)

Sub-pathway: CDP-diacylglycerol from sn-glycerol 3-phosphate
Step 1 of 3: Glycerol-3-phosphate acyltransferase, gene plsB (swp_4820), UniProt B8CUW9, EC 2.3.1.15
  sn-glycerol 3-phosphate + an acyl-CoA = a 1-acyl-sn-glycero-3-phosphate + CoA [RHEA:15325]
  Location: Cell inner membrane; Peripheral membrane protein; Cytoplasmic side
  Evidence for the pathway: by sequence model

Pathway: CDP-diacylglycerol biosynthesis (phospholipid metabolism) in Shewanella piezotolerans (strain WP3 / JCM 13877).
